Reaction: vanillin (MNXM754) [side 1] = vanillin (MNXM754) [side 2]
Mass and charge balanced. Transport between compartments.
Compounds:
- vanillin (MNXM754; chebi:18346), C8H8O3, charge 0, SMILES COC1=CC(C=O)=CC=C1O

The same reaction in each source database:
- BiGG: Vanillin [model boundary] = Vanillin [extracellular]
- BiGG: Vanillin [periplasm] = Vanillin [extracellular]
- ModelSEED: Vanillin [inside] = Vanillin [outside]

Names: EX vanln LPAREN e RPAREN; Vanillin transport via diffusion extracellular to periplasm; Vanillin transport via diffusion (extracellular to periplasm); VANLNtex; Vanillin transport via diffusion

Source identifiers: BiGG EX_vanln_e, BiGG VANLNtex, ModelSEED rxn12817
MetaNetX MNXR105193
